Pathway figure: Interplay between melatonin signaling, cell contact-cell polarity complexes, mechanotransduction, and YAP/TAZ
Paper: Melatonin and Hippo Pathway: Is There Existing Cross-Talk?. Federica Lo Sardo, et al. Int J Mol Sci. 2017 Sep;18(9):1913. PMC5618562, Figure 4
Automatic matches of the figure's words to Homo sapiens gene names (unchecked): RAC1, NOS1AP, CAT, RHOA, TBX5, CTNNB1, LATS1

Caption: Interplay between melatonin signaling, cell contact-cell polarity complexes, mechanotransduction, and YAP/TAZ. Melatonin signaling inhibits RhoA/ROCK and increases the expression of cell surface adhesion molecules such as E-cadherin. This suggests that it may inhibit YAP/TAZ nuclear function, which in turn is promoted by RhoA/ROCK and inhibited by cell adhesion molecules. P120 catenin has been co-purified with MT1/MT2 receptors. When localized at the plasma membrane, it stabilizes E-cadherin at the adherens junction (AJ) while inhibiting RhoA–ROCK, thus inhibiting nuclear YAP/TAZ (Y/T). MT1/2 also co-purified with MUPP1 scaffold protein, which interacts with ZO-1 at tight junctions (TJ). Moreover, several studies showed that ZO-1 binds Gα proteins. This suggests a possible interaction with TAZ, which has been demonstrated to be sequestered at the plasma membrane through its interaction with ZO-1 at tight junctions. Moreover, YAP/TAZ may be sequestered at the plasma membrane by the 14-3-3 protein, which has been co-purified with MT1 and MT2. MT1/2 have also been co-purified with filaminA, involved in mechanotransdution, suggesting a link between melatonin receptor signaling and mechanotransduction, which has been demonstrated to regulate YAP/TAZ function and to be in turn controlled by YAP/TAZ. Finally, YAP has been co-purified with NOS1AP (nitric oxide synthase1 adaptor protein) in the complex formed with the scribble polarity proteins in proximity to cell–cell contacts. As NOS (nitric oxid syntase) has been co-purified with MT1/MT2, this again may suggest a possible indirect interaction of YAP with MT1/MT2 at the plasma membrane. In general, YAP/TAZ sequestration at the plasma membrane prevents their nuclear pro-proliferative function. Arrows indicate activation, while dashed and blunt lines indicate inhibition.
